Pathway figure: The metabolic fluxes as calculated in a computer simulation
Paper: Metabolic Network Analysis of Streptomyces tenebrarius, a Streptomyces Species with an Active Entner-Doudoroff Pathway. Irina Borodina, et al. Appl Environ Microbiol. 2005 May;71(5):2294-2302. PMC1087532, F6

Caption: The metabolic fluxes as calculated in a computer simulation. The values are averages between fluxes obtained in two simulations. Numbers in boldface type are fluxes for the glucose cultivation, and numbers in italics are fluxes for the glucose-glycerol cultivation. All fluxes are given in mmol · g (dry weight)−1 · h−1. The numbers in circles show exchange coefficients for reversible reactions, calculated as MIN (v_forward, v_reverse)/100 + MIN (v_forward, v_reverse), where v_forward is the forward flux, and v_reverse is reverse flux. The function MIN (v_forward, v_reverse) gives the smaller flux (forward or reverse) as the result.
